Organism: Mammalia
Source: CORUM 5.0

Subunits:
Gnaq
Kcnk9

Complex: Gnaq-Kcnk9 complex